Iophendylate Predicted Metabolism Pathway (PW176478)

Organism: Homo sapiens
Category: Metabolic

Description:
Metabolites of Iophendylate are predicted with biotransformer.

Proteins:
Cytochrome P450 1A2 (CYP1A2, P05177); Cytochrome P450 3A4 (CYP3A4, P08684)

Compounds and other labels in the diagram:
Iophendylate; Liver

References:
PMID 35536252